# 5-Aminolevulinic acid
Organism: Homo sapiens

Receptors in cell-cell communication lists:
1. TSPO2 (Translocator protein 2): listed by MEBOCOST; metabolite transporter; PMID 31989647